Automatic matches of the figure's words to Homo sapiens gene names (unchecked): TRAF1, FADD, LGALS3, S100A4, TP53, FHIT, TP53INP1, MDM2, PTTG1, FOXP3, APC, LGALS1, PIM1, MYC, STAT6, STAT4, GATA3, SATB1, TCF7, ID2, IL7R, TNFRSF18, TNFRSF10B

Caption: Functional dissection of signaling modules in human TReg cells. Schematic representation of potential signaling pathways involving genes that control (a) survival/apoptosis, and (b) TCR signaling/activation/proliferation and differentiation/maintenance of human regulatory T cells, thereby mediating TReg cell functionality. Transcriptional upregulation of genes in TReg versus naïve T cell is marked by red symbols, whereas green symbols represent downregulated genes. Symbols filled with grey depict unaffected genes or summarize pathway modules.
Paper: Signatures of human regulatory T cells: an encounter with old friends and new players. Susanne Pfoertner, et al. Genome Biol. 2006;7(7):R54-R54. PMC1779567, F6
Pathway figure: Functional dissection of signaling modules in human TReg cells
